Proposed mechanism for the synthesis of dihydroindoles from triazole 1a and rationalization of dihydroindole regioselectivity from sigmatropic rearrangements
PMC7232103

Automatic matches of the figure's words to Homo sapiens gene names (unchecked): HLA-DRB1, NMS, SAMD9L, MSN
